furfuryl alcohol
Mus musculus, Comparative Toxicogenomics Database, MeSH C012986

Furfuryl alcohol results in increased expression of protein:
- Ifng, Il4, Il5 (PMID 22003193)

Interactions in context:
- SULT1A1 protein results in increased metabolism of furfuryl alcohol (PMID 25053625, 25370010)
- SULT1A1 results in increased metabolism of and results in increased susceptibility to furfuryl alcohol (PMID 29908303)
- SULT1D1 protein results in increased metabolism of furfuryl alcohol (PMID 25053625)
